2-Prime-Ribonucleoside-Monophosphates (cpd21910) in ModelSEED biochemistry

formula C5H8O7PR, charge -2; SMILES *[C@@H]1O[C@H](CO)[C@@H](O)[C@H]1OP(=O)([O-])[O-]

Synonyms: a 2'-ribonucleotide; a ribonucleoside 2'-phosphate; nucleoside 2'-phosphate; nucleoside-2'-phosphate

MetaCyc 2-Prime-Ribonucleoside-Monophosphates

Formed in:
- H2O + Cyclic-2-3-Ribonucleoside-Monophosphates <=> H+ + 2-Prime-Ribonucleoside-Monophosphates (rxn17865, EC 3.1.4.37)
Consumed in:
- H2O + 2-Prime-Ribonucleoside-Monophosphates <=> Phosphate + Ribonucleosides (rxn47769)